Pathway figure: Summary of the three metabolic pathways evaluated
Paper: Nonstatistical 13C Distribution during Carbon Transfer from Glucose to Ethanol during Fermentation Is Determined by the Catabolic Pathway Exploited. Kevin Bayle, et al. J Biol Chem. 2015 Feb 13;290(7):4118-4128. PMC4326821, F1

Caption: Summary of the three metabolic pathways evaluated. A, the metabolic routes from glucose to ethanol following the EMP, the ED, and the RPP pathways. B, the affiliation between the carbon positions in glucose and the carbon positions in ethanol and other fermentation products of these pathways. Enzymes indicated are: 1, G6P dehydrogenase (EC 1.1.1.49); 2, glucose-6-phosphate isomerase (EC 5.3.1.9); 3, phosphogluconate dehydrogenase (decarboxylating), (EC 1.1.1.44); 4, phosphogluconate dehydratase (EC 4.2.1.12); 5, 2-dehydro-3-deoxy-phosphogluconate aldolase (EC 4.1.2.14); 6, fructose-1,6-bisphosphate aldolase (EC 4.1.2.13); 7, triose phosphate isomerase (EC 1.2.1.12); 8, phosphoketolase (EC 4.1.2.9); 9, enolase (EC 4.2.1.11); 10, pyruvate kinase EC 2.7.1.40); 11, pyruvate dehydrogenase (EC 1.8.1.4); 12, alcohol dehydrogenase (EC 1.1.1.1). P, phosphate; DHAP, dihydroxyacetone phosphate.
